decanoyl-coenzyme A
Homo sapiens, Comparative Toxicogenomics Database, MeSH C045561

Interactions in context:
- [decanoyl-coenzyme A co-treated with NADP] binds to HSDL2 protein (PMID 25526675)
- [decanoyl-coenzyme A co-treated with NADP] binds to PECR protein (PMID 25526675)
